# Il23r+Il12rb1
Organism: Mus musculus

Ligands in cell-cell communication lists:
- Il12b+Il23a: listed by CellChatDB v2; IL12 signalling; secreted signaling; PMID 11114383